Organism: Alkalilimnicola ehrlichii (strain ATCC BAA-1101 / DSM 17681 / MLHE-1)

Member: D-alanine--D-alanine ligase, gene ddl (Mlg_2190), UniProt Q0A6K5, EC 6.3.2.4
  2 D-alanine + ATP = D-alanyl-D-alanine + ADP + phosphate + H(+) [RHEA:11224]
  Cofactors: Mg(2+), Mn(2+)
  Location: Cytoplasm
  Evidence for the pathway: by sequence model
Member: Probable peptidoglycan glycosyltransferase FtsW, gene ftsW (Mlg_2194), UniProt Q0A6K1, EC 2.4.99.28
  [GlcNAc-(1->4)-Mur2Ac(oyl-L-Ala-gamma-D-Glu-L-Lys-D-Ala-D-Ala)](n)-di-trans,octa-cis-undecaprenyl diphosphate + beta-D-GlcNAc-(1->4)-Mur2Ac(oyl-L-Ala-gamma-D-Glu-L-Lys-D-Ala-D-Ala)-di-trans,octa-cis-undecaprenyl diphosphate = [GlcNAc-(1->4)-Mur2Ac(oyl-L-Ala-gamma-D-Glu-L-Lys-D-Ala-D-Ala)](n+1)-di-trans,octa-cis-undecaprenyl diphosphate + di-trans,octa-cis-undecaprenyl diphosphate + H(+) [RHEA:23708]
  Location: Cell inner membrane; Multi-pass membrane protein
  Function: Peptidoglycan polymerase that is essential for cell division.
  Evidence for the pathway: by sequence model
Member: Phospho-N-acetylmuramoyl-pentapeptide-transferase, gene mraY (Mlg_2196), UniProt Q0A6J9, EC 2.7.8.13
  UDP-N-acetyl-alpha-D-muramoyl-L-alanyl-gamma-D-glutamyl-meso-2,6-diaminopimeloyl-D-alanyl-D-alanine + di-trans,octa-cis-undecaprenyl phosphate = di-trans,octa-cis-undecaprenyl diphospho-N-acetyl-alpha-D-muramoyl-L-alanyl-D-glutamyl-meso-2,6-diaminopimeloyl-D-alanyl-D-alanine + UMP [RHEA:28386]
  Cofactors: Mg(2+)
  Location: Cell inner membrane; Multi-pass membrane protein
  Function: Catalyzes the initial step of the lipid cycle reactions in the biosynthesis of the cell wall peptidoglycan: transfers peptidoglycan precursor phospho-MurNAc-pentapeptide from UDP-MurNAc-pentapeptide onto the lipid carrier undecaprenyl phosphate, yielding undecaprenyl-pyrophosphoryl-MurNAc-pentapeptide, known as lipid I.
  Evidence for the pathway: by sequence model
Member: UDP-N-acetylglucosamine 1-carboxyvinyltransferase, gene murA (Mlg_2217), UniProt Q0A6H8, EC 2.5.1.7
  phosphoenolpyruvate + UDP-N-acetyl-alpha-D-glucosamine = UDP-N-acetyl-3-O-(1-carboxyvinyl)-alpha-D-glucosamine + phosphate [RHEA:18681]
  Location: Cytoplasm
  Function: Cell wall formation. Adds enolpyruvyl to UDP-N-acetylglucosamine.
  Evidence for the pathway: by sequence model
Member: UDP-N-acetylenolpyruvoylglucosamine reductase, gene murB (Mlg_2191), UniProt Q0A6K4, EC 1.3.1.98
  UDP-N-acetyl-alpha-D-muramate + NADP(+) = UDP-N-acetyl-3-O-(1-carboxyvinyl)-alpha-D-glucosamine + NADPH + H(+) [RHEA:12248]
  Cofactors: FAD
  Location: Cytoplasm
  Evidence for the pathway: by sequence model
Member: UDP-N-acetylmuramate--L-alanine ligase, gene murC (Mlg_2192), UniProt Q0A6K3, EC 6.3.2.8
  UDP-N-acetyl-alpha-D-muramate + L-alanine + ATP = UDP-N-acetyl-alpha-D-muramoyl-L-alanine + ADP + phosphate + H(+) [RHEA:23372]
  Location: Cytoplasm
  Evidence for the pathway: by sequence model
Member: UDP-N-acetylmuramoyl-L-alanyl-D-glutamate--2,6-diaminopimelate ligase, gene murE (Mlg_2198), UniProt Q0A6J7, EC 6.3.2.13
  UDP-N-acetyl-alpha-D-muramoyl-L-alanyl-D-glutamate + meso-2,6-diaminopimelate + ATP = UDP-N-acetyl-alpha-D-muramoyl-L-alanyl-gamma-D-glutamyl-meso-2,6-diaminopimelate + ADP + phosphate + H(+) [RHEA:23676]
  Cofactors: Mg(2+)
  Location: Cytoplasm
  Function: Catalyzes the addition of meso-diaminopimelic acid to the nucleotide precursor UDP-N-acetylmuramoyl-L-alanyl-D-glutamate (UMAG) in the biosynthesis of bacterial cell-wall peptidoglycan.
  Evidence for the pathway: by sequence model
Member: UDP-N-acetylglucosamine--N-acetylmuramyl-(pentapeptide) pyrophosphoryl-undecaprenol N-acetylglucosamine transferase, gene murG (Mlg_2193), UniProt Q0A6K2, EC 2.4.1.227
  di-trans,octa-cis-undecaprenyl diphospho-N-acetyl-alpha-D-muramoyl-L-alanyl-D-glutamyl-meso-2,6-diaminopimeloyl-D-alanyl-D-alanine + UDP-N-acetyl-alpha-D-glucosamine = di-trans,octa-cis-undecaprenyl diphospho-[N-acetyl-alpha-D-glucosaminyl-(1->4)]-N-acetyl-alpha-D-muramoyl-L-alanyl-D-glutamyl-meso-2,6-diaminopimeloyl-D-alanyl-D-alanine + UDP + H(+) [RHEA:31227]
  Location: Cell inner membrane; Peripheral membrane protein; Cytoplasmic side
  Function: Cell wall formation. Catalyzes the transfer of a GlcNAc subunit on undecaprenyl-pyrophosphoryl-MurNAc-pentapeptide (lipid intermediate I) to form undecaprenyl-pyrophosphoryl-MurNAc-(pentapeptide)GlcNAc (lipid intermediate II).
  Evidence for the pathway: by sequence model

Pathway: peptidoglycan biosynthesis (cell wall biogenesis) in Alkalilimnicola ehrlichii (strain ATCC BAA-1101 / DSM 17681 / MLHE-1).
